aquaglyceroporin related protein, invertebrate
KEGG ortholog K09886
Symbol: GLPN

Genes in model organisms:
  Caenorhabditis elegans (nematode): aqp-2, aqp-1, aqp-8, aqp-7, aqp-3
